Curated chemical-gene interactions, Comparative Toxicogenomics Database (part 2 of 2)
Organism: Mus musculus

- the compound results in decreased cellular metabolic process, in Embryo, Nonmammalian, Cerebral Cortex, Neurons, Cells, Cultured (PMID 37981210)
- [[lead acetate results in increased abundance of Lead] co-treated with [the compound results in increased abundance of Copper]] results in decreased cellular metabolic process, in Neurons, Cell Line, Transformed (PMID 40010429)
- the compound results in decreased cellular zinc ion homeostasis, in NIH 3T3 Cells (PMID 25007851)
- the compound affects entrainment of circadian clock, in Brain, Neurons (PMID 24161278)
- the compound inhibits the reaction [tetrathiomolybdate affects entrainment of circadian clock], in Brain, Neurons (PMID 24161278)
- staurosporine aglycone affects the reaction [the compound affects entrainment of circadian clock], in Brain, Neurons (PMID 24161278)
- [the compound results in increased abundance of Copper] promotes the reaction [[[lead acetate results in increased abundance of Lead] which affects glutathione metabolic process] which results in decreased abundance of Glutathione], in Neurons, Cell Line, Transformed (PMID 40010429)
- [the compound results in increased abundance of Copper] which affects glutathione metabolic process, in Neurons, Cell Line, Transformed (PMID 40010429)
- [[the compound results in increased abundance of Copper] which affects glutathione metabolic process] which results in decreased abundance of Glutathione, in Neurons, Cell Line, Transformed (PMID 40010429)
- [lead acetate results in increased abundance of Lead] promotes the reaction [[[the compound results in increased abundance of Copper] which affects glutathione metabolic process] which results in decreased abundance of Glutathione], in Neurons, Cell Line, Transformed (PMID 40010429)
- Acetylcysteine inhibits the reaction [[the compound results in increased abundance of Copper] promotes the reaction [[[lead acetate results in increased abundance of Lead] which results in increased lipid oxidation] which results in increased abundance of Malondialdehyde]], in Neurons, Cell Line, Transformed (PMID 40010429)
- Acetylcysteine inhibits the reaction [[lead acetate results in increased abundance of Lead] promotes the reaction [[[the compound results in increased abundance of Copper] which results in increased lipid oxidation] which results in increased abundance of Malondialdehyde]], in Neurons, Cell Line, Transformed (PMID 40010429)
- [the compound results in increased abundance of Copper] promotes the reaction [[[lead acetate results in increased abundance of Lead] which results in increased lipid oxidation] which results in increased abundance of Malondialdehyde], in Neurons, Cell Line, Transformed (PMID 40010429)
- [the compound results in increased abundance of Copper] which results in increased lipid oxidation, in Neurons, Cell Line, Transformed (PMID 40010429)
- [[the compound results in increased abundance of Copper] which results in increased lipid oxidation] which results in increased abundance of Malondialdehyde, in Neurons, Cell Line, Transformed (PMID 40010429)
- [lead acetate results in increased abundance of Lead] promotes the reaction [[[the compound results in increased abundance of Copper] which results in increased lipid oxidation] which results in increased abundance of Malondialdehyde], in Neurons, Cell Line, Transformed (PMID 40010429)
- mitoquinone inhibits the reaction [[the compound results in increased abundance of Copper] promotes the reaction [[[lead acetate results in increased abundance of Lead] which results in increased lipid oxidation] which results in increased abundance of Malondialdehyde]], in Neurons, Cell Line, Transformed (PMID 40010429)
- mitoquinone inhibits the reaction [[lead acetate results in increased abundance of Lead] promotes the reaction [[[the compound results in increased abundance of Copper] which results in increased lipid oxidation] which results in increased abundance of Malondialdehyde]], in Neurons, Cell Line, Transformed (PMID 40010429)
- tetrathiomolybdate inhibits the reaction [[the compound results in increased abundance of Copper] promotes the reaction [[[lead acetate results in increased abundance of Lead] which results in increased lipid oxidation] which results in increased abundance of Malondialdehyde]], in Neurons, Cell Line, Transformed (PMID 40010429)
- tetrathiomolybdate inhibits the reaction [[lead acetate results in increased abundance of Lead] promotes the reaction [[[the compound results in increased abundance of Copper] which results in increased lipid oxidation] which results in increased abundance of Malondialdehyde]], in Neurons, Cell Line, Transformed (PMID 40010429)
- 1,2-bis(2-aminophenoxy)ethane-N,N,N',N'-tetraacetic acid inhibits the reaction [the compound results in increased lysosomal lumen pH elevation], in Dopaminergic Neurons, Cell Line, Transformed (PMID 37981210)
- 1,2-bis(2-aminophenoxy)ethane-N,N,N',N'-tetraacetic acid inhibits the reaction [the compound results in increased lysosomal lumen pH elevation], in Embryo, Nonmammalian, Cerebral Cortex, Neurons, Cells, Cultured (PMID 37981210)
- CALB1 protein inhibits the reaction [the compound results in increased lysosomal lumen pH elevation], in Dopaminergic Neurons, Cell Line, Transformed (PMID 37981210)
- the compound results in increased lysosomal lumen pH elevation, in Dopaminergic Neurons, Cell Line, Transformed (PMID 37981210)
- the compound results in increased lysosomal lumen pH elevation, in Embryo, Nonmammalian, Cerebral Cortex, Neurons, Cells, Cultured (PMID 37981210)
- the compound results in decreased memory (PMID 29617964)
- the compound results in increased microtubule polymerization, in Endothelial Cells, Cell Line (PMID 22367676)
- the compound results in increased negative regulation of lysosome organization, in Microglia, Cell Line, Transformed (PMID 32512069)
- the compound results in increased negative regulation of lysosome organization, in Hippocampus (PMID 32512069)
- the compound results in increased negative regulation of mitotic cell cycle, in Hepatocytes (PMID 24170445)
- the compound results in increased negative regulation of mitotic cell cycle, in Spleen (PMID 24170445)
- the compound results in increased negative regulation of mitotic cell cycle, in Thymus Gland (PMID 24170445)
- the compound results in decreased neuron projection extension, in Dopaminergic Neurons, Cell Line, Transformed (PMID 37981210)
- the compound results in increased positive regulation of hippocampal neuron apoptotic process, in CA1 Region, Hippocampal (PMID 29617964)
- the compound results in increased positive regulation of hippocampal neuron apoptotic process, in CA3 Region, Hippocampal (PMID 29617964)
- the compound results in increased positive regulation of hippocampal neuron apoptotic process, in Dentate Gyrus (PMID 29617964)
- [[the compound results in increased abundance of Copper] co-treated with [zinc chloride results in increased abundance of Zinc]] results in increased positive regulation of JNK cascade, in Hypothalamus, Neurons, Cell Line (PMID 30768131)
- pyrazolanthrone inhibits the reaction [[[the compound results in increased abundance of Copper] co-treated with [zinc chloride results in increased abundance of Zinc]] results in increased positive regulation of JNK cascade], in Hypothalamus, Neurons, Cell Line (PMID 30768131)
- [[the compound results in increased abundance of Copper] co-treated with [zinc chloride results in increased abundance of Zinc]] results in increased positive regulation of neuron apoptotic process, in Hypothalamus, Neurons, Cell Line (PMID 30768131)
- pyrazolanthrone inhibits the reaction [[[the compound results in increased abundance of Copper] co-treated with [zinc chloride results in increased abundance of Zinc]] results in increased positive regulation of neuron apoptotic process], in Hypothalamus, Neurons, Cell Line (PMID 30768131)
- Acetylcysteine inhibits the reaction [[the compound affects reactive oxygen species metabolic process] which results in increased abundance of Reactive Oxygen Species], in Dopaminergic Neurons, Cell Line, Transformed (PMID 37981210)
- Acetylcysteine inhibits the reaction [[the compound results in increased abundance of Copper] promotes the reaction [[[lead acetate results in increased abundance of Lead] which results in increased reactive oxygen species metabolic process] which results in increased abundance of Reactive Oxygen Species]], in Neurons, Cell Line, Transformed (PMID 40010429)
- Acetylcysteine inhibits the reaction [[lead acetate results in increased abundance of Lead] promotes the reaction [[[the compound results in increased abundance of Copper] which results in increased reactive oxygen species metabolic process] which results in increased abundance of Reactive Oxygen Species]], in Neurons, Cell Line, Transformed (PMID 40010429)
- the compound affects reactive oxygen species metabolic process, in Dopaminergic Neurons, Cell Line, Transformed (PMID 37981210)
- [the compound affects reactive oxygen species metabolic process] which results in increased abundance of Reactive Oxygen Species, in Dopaminergic Neurons, Cell Line, Transformed (PMID 37981210)
- [the compound results in increased abundance of Copper] promotes the reaction [[[lead acetate results in increased abundance of Lead] which results in increased reactive oxygen species metabolic process] which results in increased abundance of Reactive Oxygen Species], in Neurons, Cell Line, Transformed (PMID 40010429)
- [the compound results in increased abundance of Copper] which results in increased reactive oxygen species metabolic process, in Neurons, Cell Line, Transformed (PMID 40010429)
- [[the compound results in increased abundance of Copper] which results in increased reactive oxygen species metabolic process] which results in increased abundance of Reactive Oxygen Species, in Neurons, Cell Line, Transformed (PMID 40010429)
- the compound results in increased reactive oxygen species metabolic process, in Liver (PMID 24170445)
- [lead acetate results in increased abundance of Lead] promotes the reaction [[[the compound results in increased abundance of Copper] which results in increased reactive oxygen species metabolic process] which results in increased abundance of Reactive Oxygen Species], in Neurons, Cell Line, Transformed (PMID 40010429)
- mitoquinone inhibits the reaction [[the compound results in increased abundance of Copper] promotes the reaction [[[lead acetate results in increased abundance of Lead] which results in increased reactive oxygen species metabolic process] which results in increased abundance of Reactive Oxygen Species]], in Neurons, Cell Line, Transformed (PMID 40010429)
- mitoquinone inhibits the reaction [[lead acetate results in increased abundance of Lead] promotes the reaction [[[the compound results in increased abundance of Copper] which results in increased reactive oxygen species metabolic process] which results in increased abundance of Reactive Oxygen Species]], in Neurons, Cell Line, Transformed (PMID 40010429)
- tetrathiomolybdate inhibits the reaction [[the compound results in increased abundance of Copper] promotes the reaction [[[lead acetate results in increased abundance of Lead] which results in increased reactive oxygen species metabolic process] which results in increased abundance of Reactive Oxygen Species]], in Neurons, Cell Line, Transformed (PMID 40010429)
- tetrathiomolybdate inhibits the reaction [[lead acetate results in increased abundance of Lead] promotes the reaction [[[the compound results in increased abundance of Copper] which results in increased reactive oxygen species metabolic process] which results in increased abundance of Reactive Oxygen Species]], in Neurons, Cell Line, Transformed (PMID 40010429)
- Acetylcysteine inhibits the reaction [[the compound results in increased abundance of Copper] inhibits the reaction [[lead acetate results in increased abundance of Lead] which results in increased superoxide dismutase activity]], in Neurons, Cell Line, Transformed (PMID 40010429)
- Acetylcysteine inhibits the reaction [[the compound results in increased abundance of Copper] inhibits the reaction [[[lead acetate results in increased abundance of Lead] which results in increased superoxide dismutase activity] which results in increased activity of SOD1 protein]], in Neurons, Cell Line, Transformed (PMID 40010429)
- Acetylcysteine inhibits the reaction [[the compound results in increased abundance of Copper] inhibits the reaction [[[lead acetate results in increased abundance of Lead] which results in increased superoxide dismutase activity] which results in increased activity of SOD2 protein]], in Neurons, Cell Line, Transformed (PMID 40010429)
- Acetylcysteine inhibits the reaction [[lead acetate results in increased abundance of Lead] inhibits the reaction [[the compound results in increased abundance of Copper] which results in increased superoxide dismutase activity]], in Neurons, Cell Line, Transformed (PMID 40010429)
- Acetylcysteine inhibits the reaction [[lead acetate results in increased abundance of Lead] inhibits the reaction [[[the compound results in increased abundance of Copper] which results in increased superoxide dismutase activity] which results in increased activity of SOD1 protein]], in Neurons, Cell Line, Transformed (PMID 40010429)
- Acetylcysteine inhibits the reaction [[lead acetate results in increased abundance of Lead] inhibits the reaction [[[the compound results in increased abundance of Copper] which results in increased superoxide dismutase activity] which results in increased activity of SOD2 protein]], in Neurons, Cell Line, Transformed (PMID 40010429)
- [the compound results in increased abundance of Copper] inhibits the reaction [[lead acetate results in increased abundance of Lead] which results in increased superoxide dismutase activity], in Neurons, Cell Line, Transformed (PMID 40010429)
- [the compound results in increased abundance of Copper] inhibits the reaction [[[lead acetate results in increased abundance of Lead] which results in increased superoxide dismutase activity] which results in increased activity of SOD1 protein], in Neurons, Cell Line, Transformed (PMID 40010429)
- [the compound results in increased abundance of Copper] inhibits the reaction [[[lead acetate results in increased abundance of Lead] which results in increased superoxide dismutase activity] which results in increased activity of SOD2 protein], in Neurons, Cell Line, Transformed (PMID 40010429)
- [the compound results in increased abundance of Copper] which results in increased superoxide dismutase activity, in Neurons, Cell Line, Transformed (PMID 40010429)
- [[the compound results in increased abundance of Copper] which results in increased superoxide dismutase activity] which results in increased activity of SOD1 protein, in Neurons, Cell Line, Transformed (PMID 40010429)
- [[the compound results in increased abundance of Copper] which results in increased superoxide dismutase activity] which results in increased activity of SOD2 protein, in Neurons, Cell Line, Transformed (PMID 40010429)
- [lead acetate results in increased abundance of Lead] inhibits the reaction [[the compound results in increased abundance of Copper] which results in increased superoxide dismutase activity], in Neurons, Cell Line, Transformed (PMID 40010429)
- [lead acetate results in increased abundance of Lead] inhibits the reaction [[[the compound results in increased abundance of Copper] which results in increased superoxide dismutase activity] which results in increased activity of SOD1 protein], in Neurons, Cell Line, Transformed (PMID 40010429)
- [lead acetate results in increased abundance of Lead] inhibits the reaction [[[the compound results in increased abundance of Copper] which results in increased superoxide dismutase activity] which results in increased activity of SOD2 protein], in Neurons, Cell Line, Transformed (PMID 40010429)
- mitoquinone inhibits the reaction [[the compound results in increased abundance of Copper] inhibits the reaction [[lead acetate results in increased abundance of Lead] which results in increased superoxide dismutase activity]], in Neurons, Cell Line, Transformed (PMID 40010429)
- mitoquinone inhibits the reaction [[the compound results in increased abundance of Copper] inhibits the reaction [[[lead acetate results in increased abundance of Lead] which results in increased superoxide dismutase activity] which results in increased activity of SOD1 protein]], in Neurons, Cell Line, Transformed (PMID 40010429)
- mitoquinone inhibits the reaction [[the compound results in increased abundance of Copper] inhibits the reaction [[[lead acetate results in increased abundance of Lead] which results in increased superoxide dismutase activity] which results in increased activity of SOD2 protein]], in Neurons, Cell Line, Transformed (PMID 40010429)
- mitoquinone inhibits the reaction [[lead acetate results in increased abundance of Lead] inhibits the reaction [[the compound results in increased abundance of Copper] which results in increased superoxide dismutase activity]], in Neurons, Cell Line, Transformed (PMID 40010429)
- mitoquinone inhibits the reaction [[lead acetate results in increased abundance of Lead] inhibits the reaction [[[the compound results in increased abundance of Copper] which results in increased superoxide dismutase activity] which results in increased activity of SOD1 protein]], in Neurons, Cell Line, Transformed (PMID 40010429)
- mitoquinone inhibits the reaction [[lead acetate results in increased abundance of Lead] inhibits the reaction [[[the compound results in increased abundance of Copper] which results in increased superoxide dismutase activity] which results in increased activity of SOD2 protein]], in Neurons, Cell Line, Transformed (PMID 40010429)
- tetrathiomolybdate inhibits the reaction [[the compound results in increased abundance of Copper] inhibits the reaction [[lead acetate results in increased abundance of Lead] which results in increased superoxide dismutase activity]], in Neurons, Cell Line, Transformed (PMID 40010429)
- tetrathiomolybdate inhibits the reaction [[the compound results in increased abundance of Copper] inhibits the reaction [[[lead acetate results in increased abundance of Lead] which results in increased superoxide dismutase activity] which results in increased activity of SOD1 protein]], in Neurons, Cell Line, Transformed (PMID 40010429)
- tetrathiomolybdate inhibits the reaction [[the compound results in increased abundance of Copper] inhibits the reaction [[[lead acetate results in increased abundance of Lead] which results in increased superoxide dismutase activity] which results in increased activity of SOD2 protein]], in Neurons, Cell Line, Transformed (PMID 40010429)
- tetrathiomolybdate inhibits the reaction [[lead acetate results in increased abundance of Lead] inhibits the reaction [[the compound results in increased abundance of Copper] which results in increased superoxide dismutase activity]], in Neurons, Cell Line, Transformed (PMID 40010429)

Compound: cupric chloride (MeSH C029892)
